Poly(A) polymerase beta (gene PAPOLB, UniProt Q9NRJ5, HMDBP11875, locus 7p22.1); also called PAP-beta, Polynucleotide adenylyltransferase beta, Testis-specific poly(A) polymerase

Organism: Homo sapiens
EC: 2.7.7.19

Pathways
mRNA surveillance pathway (map03015)

Associated metabolites
Adenosine triphosphate; Pyrophosphate

Gene Ontology
Biological process: termination of RNA polymerase II transcription; mRNA polyadenylation; mRNA splicing, via spliceosome
Cellular component: cytoplasm; endoplasmic reticulum; nucleus
Molecular function: polynucleotide adenylyltransferase activity; metal ion binding; ATP binding; RNA binding